A KEGG ortholog group

Reactions catalysed:
* trans-Anhydromevalonate 5-phosphate <=> Isopentenyl phosphate + CO2 (R12895)

Pathways:
* Terpenoid backbone biosynthesis (map00900)
* Metabolic pathways (map01100)
* Biosynthesis of secondary metabolites (map01110)

Modules:
* C5 isoprenoid biosynthesis, mevalonate pathway, archaea (M00849)

Functional classification:
* Enzymes > 4. Lyases > 4.1  Carbon-carbon lyases > 4.1.1  Carboxy-lyases > 4.1.1.126  this ortholog

The ortholog described above: anhydromevalonate phosphate decarboxylase
KEGG ortholog K25518
EC: 4.1.1.126

Cross-references:
* COG: COG0043

References:
* Hayakawa H et al. Modified mevalonate pathway of the archaeon Aeropyrum pernix proceeds via trans-anhydromevalonate 5-phosphate. Proc Natl Acad Sci U S A 115:10034-10039 (2018) doi:10.1073/pnas.1809154115
* Yoshida R et al. Reconstruction of the "Archaeal" Mevalonate Pathway from the Methanogenic Archaeon Methanosarcina mazei in Escherichia coli Cells. Appl Environ Microbiol 86:e02889-19 (2020) doi:10.1128/AEM.02889-19
